END3 (SGD:S000005028)
Organism: Saccharomyces cerevisiae S288C
Type: Gene Ontology causal activity model

Annotated activities:
- END3 acts in endocytosis [mutant phenotype: PMID 8380177]
- END3 acts in ascospore wall assembly [mutant phenotype: PMID 15944351]
- END3 has protein-macromolecule adaptor activity; input PAN1 [physical interaction: PMID 10594004]
- END3 has protein-macromolecule adaptor activity; input SLA1 [physical interaction: PMID 10594004]
Other statements:
- END3 (located in cell periphery) [high throughput direct assay: PMID 26928762]
- END3 (located in mating projection tip) [high throughput direct assay: PMID 19053807]
- END3 (part of actin cytoskeleton-regulatory complex) [direct assay: PMID 17151356]